2-Hydroxyparaconate
KEGG compound C21632

Properties
* Formula: C5H6O5
* Exact mass: 146.0215
* Mol weight: 146.10

Reactions
* Itaconate <=> 2-Hydroxyparaconate (R11750)

Pathways
* C5-Branched dibasic acid metabolism (map00660)
* Metabolic pathways (map01100)

Cross-references
* PubChem: 340650295
